ABCA3: innate immunity interactions
Curated in InnateDB. Organism: Homo sapiens.

PBX1 interacts with ABCA3 (physical association; ABCA3 dna). chromatin immunoprecipitation assay, epithelial cell, ovary adenocarcinoma cell line, PMID 27590741